Relations of Homo sapiens RYR3 in Comparative Toxicogenomics Database, through Pathway Commons
Pathway Commons computed the links between genes from records about chemicals. Many just mean that two genes share a chemical or a treatment in the cited papers.

RYR3 has its expression controlled by NOG [PMID 27188386].
RYR3 has its state changed by CXCL8 [PMID 25435355, 28238931]; HSPA1A [PMID 25435355, 31730894].
RYR3 is affected by 17beta-estradiol [PMID 20660070]; 3-methylcholanthrene [PMID 20348232]; 8-Br-cAMP [PMID 22079614]; Aflatoxin B2 alpha [PMID 30157460]; Arsenic [PMID 25304211]; Arsenic Trioxide [PMID 15894607]; CGP 52608 [PMID 28238834]; Delta(9)-tetrahydrocannabinol [PMID 29691375]; N(alpha)-methyl-L-tryptophan [PMID 31054353]; all-trans-retinoic acid [PMID 15894607]; benzo[a]pyrene [PMID 25435355, 27901495]; benzo[e]pyrene [PMID 30157460]; dorsomorphin [PMID 27188386]; doxorubicin [PMID 29803840]; entinostat [PMID 26272509, 27188386]; methapyrilene [PMID 30157460]; methylmercury chloride [PMID 28001369]; nickel atom [PMID 24768652, 25583101]; panobinostat [PMID 26272509, 27188386]; phenylmercury acetate [PMID 26272509, 27188386]; potassium dichromate [PMID 23718831]; progesterone [PMID 20660070]; sodium arsenite [PMID 28589171]; sunitinib [PMID 31533062]; temozolomide [PMID 31758290].
RYR3 is affected by thimerosal [PMID 27188386]; trichostatin A [PMID 24935251, 26272509, 27188386]; urethane [PMID 28818685]; valproic acid [PMID 23179753, 23774253, 24383497, 25979313, 26272509, 27188386 and 2 more]; vorinostat [PMID 26272509, 27188386].
RYR3 is in a complex with AHR; RORA.